Pathway figure: Binding of tumor necrosis factor A (TNFA) with TNF receptor activates the receptor, which recruits TNFR1-associated death domain protein (TRADD)
Paper: Autophagy Function and Regulation in Kidney Disease. Gur P. Kaushal, et al. Biomolecules. 2020 Jan;10(1):100. PMC7022273, F3
Candidate Homo sapiens genes, from OCR of the figure and alias matching: TRAF2, TRADD, RIPK1, CYLD, FADD, MLKL, RIPK3, ATG3

Caption: (A) Binding of tumor necrosis factor α (TNFα) with TNF receptor activates the receptor, which recruits TNFR1-associated death domain protein (TRADD). TRADD can recruit several binding partners, including shown in . Receptor-interacting serine/threonine-protein kinase 1 (RIPK1) and inhibitor of apoptosis proteins (cIAP) are involved in different downstream signaling pathways, including NF-κB activation, apoptosis, and necroptosis. TNFR-associated factor 2 (TRAF 2) binds to its cytoplasmic death domain. TRADD has several protein-binding partners and participates in different signaling pathways, including NF-κB, apoptosis, necrosis, and mitogen-activated protein (MAP) kinase activation. The N-terminal domain of TRADD interacts with the C-terminal domain of TRAF2 and recruits TRAF2 to TNFR1 for activation of the NF-κB pathway. E3 ubiquitin ligases cIAP1/cIAP2 polyubiquitinate (Ub–Ub) RIP1 that promotes the recruitment of inhibitor of nuclear factor kappa-B kinase (IKK) complex and TAK1, for NF-κB activation. In the absence of cIAP1 or deubiquitination of RIPK1 by cylindromatosis (CYLD), a K63-specific deubiquitinating enzyme (DUB) mediates the deubiquitination of RIP1 to facilitate the formation of complex II (IIa and Iib), which is dissociated from the receptor when TNFR is internalized. cFLIP, RIP1, FADD, and caspase-8 form cytosolic complex IIa to activate the caspase cascade and induce apoptosis. Active caspase 8 also cleaves and inactivates RIPK1 and RIPK2. When a caspase-8 activity is compromised by cFLIPs, vFLIP, or zVAD fmk, RIPK1 interacts with RIPK3 in a “necrosome” complex. RIP3 upon activation phosphorylates MLKL, and this promotes oligomerization of MLKL, resulting in its insertion in the plasma membrane to execute necroptosis. (B) Molecular interactions between necroptosis and autophagy show the involvement of cellular FLICE (FADD-like IL-1β converting enzyme) inhibitory protein (cFLIP), caspase-8, and Atg3. cFLIPs promotes necrosome assembly and subsequent necroptosis by inhibiting caspase-8; cFLIPL prevents its assembly by activation of caspase 8 that cleave RIP1 in the complex. cFLIPL can suppress autophagy by preventing Atg3 from converting LC3 to LC3-II.
